Fatty acid biosynthesis in Oryza sativa subsp. japonica (Rice)

Class: Lipid metabolism

Member: Enoyl-[acyl-carrier-protein] reductase [NADH] 1, chloroplastic, gene Os08g0327400, UniProt Q6Z0I4, EC 1.3.1.9
  a 2,3-saturated acyl-[ACP] + NAD(+) = a (2E)-enoyl-[ACP] + NADH + H(+) [RHEA:10240]
  Location: Plastid, chloroplast
Member: Enoyl-[acyl-carrier-protein] reductase [NADH] 2, chloroplastic, gene Os09g0277800, UniProt Q6H5J0, EC 1.3.1.9
  a 2,3-saturated acyl-[ACP] + NAD(+) = a (2E)-enoyl-[ACP] + NADH + H(+) [RHEA:10240]
  Location: Plastid, chloroplast
  Function: Catalyzes the NAD-dependent reduction of a carbon-carbon double bond in an enoyl moiety that is covalently linked to an acyl carrier protein (ACP). Catalyzes the last reduction step in the de novo synthesis cycle of fatty acids. Involved in the elongation cycle of fatty acids which are used in lipid metabolism. Required for normal plant growth (By similarity).
Member: Very-long-chain (3R)-3-hydroxyacyl-CoA dehydratase PASTICCINO 2A, gene PAS2A (Os04g0271200), UniProt Q7XSZ4, EC 4.2.1.134
  a very-long-chain (3R)-3-hydroxyacyl-CoA = a very-long-chain (2E)-enoyl-CoA + H2O [RHEA:45812]
  Location: Endoplasmic reticulum membrane; Multi-pass membrane protein
  Evidence for the pathway: by similarity
Member: Very-long-chain (3R)-3-hydroxyacyl-CoA dehydratase PASTICCINO 2B, gene PAS2B (Os01g0150200), UniProt Q5ZEJ0, EC 4.2.1.134
  a very-long-chain (3R)-3-hydroxyacyl-CoA = a very-long-chain (2E)-enoyl-CoA + H2O [RHEA:45812]
  Location: Endoplasmic reticulum membrane; Multi-pass membrane protein
  Evidence for the pathway: by similarity
